Automatic matches of the figure's words to Homo sapiens gene names (unchecked): TH, DRD2, DRD1, DRD4, BDNF, CA3

Caption: VTA-NAc mesolimbic pathway is the major “reward pathway” in the brain. Dopaminergic dysregulation in this pathway is implicated in palatable food associated reward and binge eating [, ]. A reduced Drd2 expression in the NAc, and a trend for increase in the VTA TH expression was associated with binge eating prone rats. Intact reversal learning is important for establishing adaptive responses or flexibility to altered contingencies []. Serotonin and dopamine systems in the OFC seems to be crucial in maintaining reversal learning behavior [, ]. We speculate that an increase in 5-HT2C expression, and decrease in Drd1 and Drd4 expression in the OFC region may have, at least in part, impaired spatial reversal learning in BEP rats. Furthermore, the interactions between the cortical-hippocampal regions are essential for intact cognitive performances [, ]. Bdnf-TrkB signaling disruption was observed in the HPC-PFC axis of BEP rats. Specifically, reduced TrkB and IR expression in the CA3 region of HPC were correlated with the impaired performance on novel object recognition task. Thus, alterations in expression of the genes regulating reward and cognition were accompanied with the impaired cognitive phenotype of shortening bingeing rats.
Paper: Cognitive impairment and gene expression alterations in a rodent model of binge eating disorder. A Chawla, et al. Physiol Behav. ;180:78-90. PMC5597488, Figure 5
Pathway figure: Cognitive impairment and gene expression alterations in a rodent model of binge eating disorder
